Metabolic Pathway of Polyunsaturated Fatty Acids
Association of Delta-6-Desaturase Expression with Aggressiveness of Cancer, Diabetes Mellitus, and Multiple Sclerosis: A Narrative Review. Zhila Arshad, et al. Asian Pac J Cancer Prev. 2019;20(4):1005-1018. PMC6948902, Figure 1

Possible Homo sapiens genes, matched automatically to the figure's text: GLA, COX4I1, COX6A1, COX6A2, COX6B1, COX7A1, COX7A2, COX8A, COX10, COX11, COX5A, COX17, COX4I2, COX8C, COX5B, COX7B, COX15, COX6B2, COX7B2
